4-acetoxy-5-(1-(naphthyl))naphtho(2,3-b)pyrrolo(2,1-d)(1,4)oxazepine
Homo sapiens, Comparative Toxicogenomics Database, MeSH C514160

Effects on cell and tissue processes:
- 4-acetoxy-5-(1-(naphthyl))naphtho(2,3-b)pyrrolo(2,1-d)(1,4)oxazepine results in increased apoptotic process, in Blood, Cell Line, Tumor (PMID 20206141)
- alvocidib promotes the reaction [4-acetoxy-5-(1-(naphthyl))naphtho(2,3-b)pyrrolo(2,1-d)(1,4)oxazepine results in increased apoptotic process], in K562 Cells (PMID 20206141)
- alvocidib promotes the reaction [4-acetoxy-5-(1-(naphthyl))naphtho(2,3-b)pyrrolo(2,1-d)(1,4)oxazepine results in increased apoptotic process], in Blood, Cell Line, Tumor (PMID 20206141)
